Class: enzyme

Members:
serine/threonine kinase 24: STK24 (serine/threonine kinase 24)
serine/threonine kinase 25: STK25 (serine/threonine kinase 25)
serine/threonine-protein kinase MST4: STK26 (serine/threonine kinase 26)

Target family: YSK subfamily